RHEA:51568: (25S)-3-oxocholest-4-en-26-ol + 2 reduced [2Fe-2S]-[ferredoxin] + O2 + 2 H(+) = (25S)-3-oxocholest-4-en-26-al + 2 oxidized [2Fe-2S]-[ferredoxin] + 2 H2O

Left side:
- (25S)-3-oxocholest-4-en-26-ol [(25S)-26-hydroxycholest-4-en-3-one]: CHEBI:83860; formula C27H44O2, charge 0; SMILES C[C@H](CO)CCC[C@@H](C)[C@H]1CC[C@H]2[C@@H]3CCC4=CC(=O)CC[C@]4(C)[C@H]3CC[C@]12C
- O2 [dioxygen]: CHEBI:15379; formula O2, charge 0; SMILES O=O
- 2 x reduced [2Fe-2S]-[ferredoxin]: GENERIC:10001; reactive part [2Fe-2S](1+) (CHEBI:33738)
- 2 x H(+) [hydron]: CHEBI:15378; formula H, charge 1; SMILES [H+]
Right side:
- (25S)-3-oxocholest-4-en-26-al [(25S)-3-ketocholest-4-en-26-al]: CHEBI:83863; formula C27H42O2, charge 0; SMILES C[C@H](C=O)CCC[C@@H](C)[C@H]1CC[C@H]2[C@@H]3CCC4=CC(=O)CC[C@]4(C)[C@H]3CC[C@]12C
- 2 x oxidized [2Fe-2S]-[ferredoxin]: GENERIC:10000; reactive part [2Fe-2S](2+) (CHEBI:33737)
- 2 x H2O [water]: CHEBI:15377; formula H2O, charge 0; SMILES O
Reaction SMILES (left to right): [H][C@@]12CC/C3=C/C(=O)CC[C@]3(C)[C@@]1([H])CC[C@@]1(C)[C@@]2([H])CC[C@]1([H])[C@H](C)CCC[C@H](C)CO.S1[Fe]S[Fe+]1.S1[Fe]S[Fe+]1.O=O.[H+].[H+]>>[H]C(=O)[C@@H](C)CCC[C@@H](C)[C@@]1([H])CC[C@@]2([H])[C@]3([H])CC/C4=C/C(=O)CC[C@]4(C)[C@@]3([H])CC[C@@]21C.S1[Fe+]S[Fe+]1.S1[Fe+]S[Fe+]1.[H]O[H].[H]O[H]
Status: approved, chemically balanced.
Cross-references: MetaCyc RXN-12850; KEGG R11355
Comment: RHEA:51568 part of RHEA:51564.

Enzymes curated in Swiss-Prot (3 proteins, 1 organisms):
- Mycobacterium tuberculosis (strain ATCC 25618 / H37Rv): cyp142, Steroid C26-monooxygenase (P9WPL5; physiological direction left-to-right; experimental; PMID:20843794); cyp125, Steroid C26-monooxygenase (P9WPP1; physiological direction left-to-right; experimental; PMID:20843794); cyp124, Methyl-branched lipid omega-hydroxylase (P9WPP3; physiological direction left-to-right; experimental; PMID:20843794)

Literature: PMID:19843222, PMID:19846551
